SCH772984
Mus musculus, Comparative Toxicogenomics Database, MeSH C587178

Interactions in context:
- SCH772984 inhibits the reaction [TGFB1 protein results in increased expression of ACTA2 protein] (PMID 31706003)
- SCH772984 inhibits the reaction [TGFB1 protein results in increased expression of VIM protein] (PMID 31706003)
- SCH772984 inhibits the reaction [nivalenol results in increased secretion of TNF protein] (PMID 38616237)

Effects on cell and tissue processes:
- SCH772984 inhibits the reaction [[nivalenol affects cytokine production] which results in increased secretion of TNF protein], in Dendritic Cells, Cell Line (PMID 38616237)
- SCH772984 inhibits the reaction [[nivalenol affects cytokine production] which results in increased secretion of TNF protein], in RAW 264.7 Cells (PMID 38616237)
- SCH772984 inhibits the reaction [Ketoglutaric Acids results in increased positive regulation of alkaline phosphatase activity], in Osteoblasts, Cell Line (PMID 31051157)
